LexA regulon
Staphylococcus capitis SK14, RegPrecise 3

Biological process: SOS response
Effector: DNA damage
Regulator family: LexA
Regulator locus tag: STACA0001_1582
Regulog: LexA - Staphylococcaceae
Regulator type: Transcription factor
Regulation mode: repressor
Size: 16 genes in 10 operons
Method: comparative genomics reconstruction; positions are relative to the first gene's start codon

Regulated operons:
Operon SA0684-SA0683
  Site: AACAGAACATGTGTTCGTGA at -123 (score 4.8)
  SA0684 (STACA0001_0299): putative permease
  SA0683 (STACA0001_0300): 7-cyano-7-deazaguanine reductase
Operon recA
  Sites: ATAAGTACGTTTGTTCGATT at -146 (score 4.9); ACACGAACAAATATTCGCAA at -103 (score 5.1)
  recA (STACA0001_2334): recombinase A
Operon parE-parC
  Site: AAACGAACGTACGTTTGTAG at -33 (score 5.4)
  parE (STACA0001_1601): DNA topoisomerase IV subunit B
  parC (STACA0001_1602): DNA topoisomerase IV subunit A
Operon lexA
  Sites: CCTAGAACGTTTGTTTGTAT at -132 (score 4.7); ATCAGAACGAATGTTCTGTG at -103 (score 4.8); AAACGAACAAACGTTTGTTT at -74 (score 5.7)
  lexA (STACA0001_1582): SOS regulatory LexA protein
Operon STACA0001_1975
  Site: AATAGAACAAATGTTCGTAT at -52 (score 5.6)
  STACA0001_1975: SPBc2 prophage-derived uncharacterized protein
Operon STACA0001_1610
  Sites: AATAGAACATTCGTTCTTGT at -78 (score 5); ATAAGAACACGTGTTCTTAT at -49 (score 4.9)
  STACA0001_1610: Putative UV-damage repair protein
Operon uvrB-uvrA
  Site: AAGCGAACAAACGTTTGCTT at -126 (score 5.4)
  uvrB (STACA0001_0273): excinuclease ABC subunit B
  uvrA (STACA0001_0272): exinuclease ABC subunit A
Operon sbcD-sbcC
  Site: ATACGAACAAATGTTCTTAT at -33 (score 5.9)
  sbcD (STACA0001_1593): exonuclease SbcD
  sbcC (STACA0001_1594): exonuclease SbcC
Operon SA1749
  Site: TATAGAACATATGTTCGCTA at -125 (score 5.3)
  SA1749 (STACA0001_1989): hypothetical protein
Operon SA1975-SA1974-SA1973
  Site: ACACGAAAGTATGTTCGCTT at -65 (score 5.2)
  SA1975 (STACA0001_1306): predicted membrane-bound hydrolase
  SA1974 (STACA0001_1307): UDP-N-acetylglucosamine pyrophosphorylase
  SA1973 (STACA0001_1308): hemolysin III
